NDUFAF3: pathway-derived functional interactions
Reactome functional interaction network. Organism: Homo sapiens.

- NDUFAF3 is acted on by [activation] DMAC1, DMAC2, LYRM2, NDUFAF8, PYURF.
- NDUFAF3 is functionally linked, without direction, to [same complex, shared input] ACAD9, COA1, ECSIT, MT-ND1, MT-ND2, MT-ND3, MT-ND4, MT-ND5, MT-ND6, NDUFA1, NDUFA10, NDUFA11, NDUFA12, NDUFA13, NDUFA2, NDUFA3, NDUFA5, NDUFA6, NDUFA7, NDUFA8, NDUFA9, NDUFAB1, NDUFAF1, NDUFAF2, NDUFAF4, NDUFAF5, NDUFAF6, NDUFAF7, NDUFB1, NDUFB10, NDUFB11, NDUFB2, NDUFB3, NDUFB4, NDUFB5, NDUFB6, NDUFB7, NDUFB8, NDUFB9, NDUFC1, NDUFC2, NDUFS1, NDUFS2, NDUFS3, NDUFS4, NDUFS5, NDUFS6, NDUFS7, NDUFS8, NDUFV1, NDUFV2, NDUFV3, TIMMDC1, TMEM126B, TMEM186.